Organism: Methanococcoides burtonii (strain DSM 6242 / NBRC 107633 / OCM 468 / ACE-M)

Sub-pathway: (R)-mevalonate from acetyl-CoA
Step 2 of 3: Hydroxymethylglutaryl-CoA synthase, gene Mbur_1932, UniProt Q12UR3, EC 2.3.3.10
  acetoacetyl-CoA + acetyl-CoA + H2O => (3S)-3-hydroxy-3-methylglutaryl-CoA + CoA + H(+) [RHEA:10188]
  Function: Catalyzes the condensation of acetyl-CoA with acetoacetyl-CoA to form 3-hydroxy-3-methylglutaryl-CoA (HMG-CoA). Functions in the mevalonate (MVA) pathway leading to isopentenyl diphosphate (IPP), a key precursor for the biosynthesis of isoprenoid compounds that are building blocks of archaeal membrane lipids.
  Evidence for the pathway: by sequence model

Pathway: (R)-mevalonate biosynthesis (metabolic intermediate biosynthesis) in Methanococcoides burtonii (strain DSM 6242 / NBRC 107633 / OCM 468 / ACE-M).
